Fatty acid biosynthesis in Cryptococcus deneoformans (strain JEC21 / ATCC MYA-565) (Cryptococcus neoformans var. neoformans serotype D)

Class: Lipid metabolism

Member: Very-long-chain 3-oxoacyl-CoA reductase, gene CNI00690, UniProt P0CR34, EC 1.1.1.330
  a very-long-chain (3R)-3-hydroxyacyl-CoA + NADP(+) = a very-long-chain 3-oxoacyl-CoA + NADPH + H(+) [RHEA:48680]
  Location: Endoplasmic reticulum membrane; Single-pass membrane protein
  Evidence for the pathway: by similarity
